Pathway figure: JAK2 in Myeloproliferative Neoplasms: Still a Protagonist
Paper: JAK2 in Myeloproliferative Neoplasms: Still a Protagonist. Michael Stephan Bader, et al. Pharmaceuticals (Basel). 2022 Feb;15(2):160. PMC8874480, F2
Automatic matches of the figure's words to Homo sapiens gene names (unchecked): MPL, JAK2, STAT3

Caption: The JAK-STAT signaling pathway in MPN.
